Organism: Arabidopsis thaliana

Receptors in cell-cell communication lists:
AGB1: listed by PlantPhoneDB; from interactome2.0
AT1G35350: listed by PlantPhoneDB; from interactome2.0
AT3G13900: listed by PlantPhoneDB; from interactome2.0
COBL1 (COBRA-like protein 1): listed by PlantPhoneDB; from STRING
GP ALPHA 1: listed by PlantPhoneDB; from interactome2.0
HEXO2 (Beta-hexosaminidase 2): listed by PlantPhoneDB; from STRING
HEXO3 (Beta-hexosaminidase 3): listed by PlantPhoneDB; from STRING
MSS1: listed by PlantPhoneDB; from interactome2.0
VAMP725 (Vesicle-associated membrane protein 725): listed by PlantPhoneDB; from interactome2.0

Ligand: CHIA